MRPS8 (SGD:S000004767)
Organism: Saccharomyces cerevisiae S288C
Type: Gene Ontology causal activity model

Annotated activities:
- MRPS8 acts in mitochondrial translation [curator inference: PMID 12392552]
- MRPS8 has structural constituent of ribosome [direct assay: PMID 12392552]
Other statements:
- MRPS8 (located in mitochondrion) [high throughput direct assay: PMID 24769239]
- MRPS8 (part of mitochondrial small ribosomal subunit) [direct assay: PMID 12392552]